MNXR181454: alcohol dehydrogenase [NAD(P)+]

Reaction: H(+) (MNXM1) + octacosanal (MNXM65275) + NADPH (MNXM738702) = NADP(+) (MNXM5) + octacosan-1-ol (MNXM65274)
Mass and charge balanced.
EC numbers: 1.1.1.71 (alcohol dehydrogenase [NAD(P)(+)])

The same reaction in each source database:
- ModelSEED rxn36125 (alcohol dehydrogenase [NAD(P)+]; ALCOHOL-DEHYDROGENASE-NADP+-RXN.c.metaexp.CPD-7872_CPD-7884_NADP_NADPH; alcohol dehydrogenase [NAD(P)]; alcohol:NAD(P)+ oxidoreductase; aldehyde reductase (NADPH/NADH); retinal reductase): NADP + Octacosanol = NADPH + H+ + octacosanal
